Reaction: NADH + H+ + O2 + [G-actin]-L-methionine <-> NAD+ + H2O + [G-actin]-L-methionine-(R)-S-oxide (SABIO-RK)

Homo sapiens: F-actin monooxygenase (EC 1.14.13.225), ACTA1 (P68135), MICAL1 (Q8TDZ2). Source: Kinetic and spectroscopic characterization of the putative monooxygenase domain of human MICAL-1 (PMID 21864500).
  H+ + NADH + O2 + [G-actin]-L-methionine => H2O + [G-actin]-L-methionine-(R)-S-oxide + NAD+; cofactor FAD
  values for mutant residues 1-496 C-terminal His6-tag, pH 8.0, 25.0 °C: Km(NADH) 0.000918 M, kcat(NADH) 1.76 s^-1, kcat/Km(NADH) 1920 M^-1 s^-1